Organism: Homo sapiens
Source: UniProt tissue, tissue

Members (4):
IKZF4, IKZF5, NAT14, TNFRSF10B

Category: K-562